JAK2 (Homo sapiens): relations recorded in Comparative Toxicogenomics Database
This database curates links between chemicals and genes. Its gene-to-gene pairs are inferred by rule, often only because both genes are linked to the same chemical, so the cited papers may not show a direct effect.

JAK2 controls expression of CASP3.
JAK2 has its expression controlled by EPO [PMID 18711747]; EPOR [PMID 18711747]; IFNA1 [PMID 20370541]; IFNA13 [PMID 20370541]; SLC2A4 [PMID 34904774].
JAK2 has its state changed by AGT; CHRNA7 [PMID 21715663]; CNTF; GH1 [PMID 9111009, 12748279]; IFNG [PMID 9111318, 15143187, 15530433, 20304997]; IL6 [PMID 20542334]; OSM; PTPN6 [PMID 7889566, 8343951, 8631301, 8943354, 9111009, 14525967 and 3 more]; REG3A [PMID 37209277]; SOD2; TNF.
JAK2 is affected by (-)-epigallocatechin 3-gallate [PMID 22079256]; 17beta-estradiol [PMID 17272397, 19619570, 26865669, 28711546, 31614463]; 2,3,7,8-tetrachlorodibenzodioxine [PMID 19619570, 22978700]; 2-palmitoylglycerol [PMID 37199045]; 5-aza-2'-deoxycytidine [PMID 18055864, 19379557]; 7,8-dihydroxycoumarin [PMID 37209277]; Arsenic [PMID 25304211, 35031324]; Arsenic Trioxide [PMID 11721366, 12492118, 29409467, 29633893, 30012499]; Ca ++ [PMID 21715663]; Copper [PMID 30911355]; Gingerenone A [PMID 26242912, 33050000]; Glucose [PMID 15677497]; Gold [PMID 27470402]; Lactic Acid [PMID 30851411]; Mercury [PMID 23920476]; Methylthiouracil [PMID 26298005]; N-acetyl-L-cysteine [PMID 29894800, 34627931]; PNU-282987 [PMID 21715663]; PhIP [PMID 29362861]; Resveratrol [PMID 23372833, 23557933, 26911335, 27064016]; Salinomycin [PMID 32822738]; T-2 toxin [PMID 31299295, 34581912]; Tiron [PMID 15677497]; afimoxifene [PMID 17272397]; all-trans-retinoic acid [PMID 33167477].
JAK2 is affected by amlodipine [PMID 18298949]; apocynin [PMID 15677497]; auranofin [PMID 20542334]; baricitinib [PMID 23968543, 29687421]; benzo[a]pyrene [PMID 20064835, 22228805]; beta-Elemonic acid [PMID 33878321]; bisphenol A [PMID 25181051, 28711546, 30816183, 32528016, 36232920]; butyric acid [PMID 34581912]; cadmium dichloride [PMID 19635391]; cannabidiol [PMID 30096889]; capillarisin [PMID 24333736]; caryophyllene [PMID 28624443]; chelator [PMID 30911355]; cisplatin [PMID 27392435]; clomiphene [PMID 26865669]; clothianidin [PMID 31626844]; coniferyl aldehyde [PMID 27378624]; crocin-1 [PMID 32886819]; cucurbitacin I [PMID 19153190]; curcumin [PMID 16959222, 34233590]; cyclosporin A [PMID 20106945, 25562108, 27989131]; daunorubicin [PMID 26537877, 28940058]; delphinidin [PMID 33955636]; diethylstilbestrol [PMID 15591538, 26865669]; dioxygen [PMID 29685624].
JAK2 is affected by divanadium pentaoxide [PMID 17459161]; doxorubicin [PMID 26537877, 28940058, 29803840]; emodin [PMID 23848338]; eriocitrin [PMID 34724282]; erlotinib hydrochloride [PMID 23894143]; estrone [PMID 26865669]; ethyl methanesulfonate [PMID 23649840]; folic acid [PMID 29685624]; fulvestrant [PMID 26865669]; galaxolide [PMID 34687775]; genistein [PMID 26865667, 26865669]; hexadecanoic acid [PMID 30547786]; hexestrol [PMID 26865669]; hydrogen peroxide [PMID 19635391, 34581912]; isoquercitrin [PMID 30597948]; ivermectin [PMID 34904774]; kainic acid; lapatinib [PMID 32890875]; lipopolysaccharide [PMID 25576658, 29470957, 30053449, 37209277]; loliolide [PMID 36707041]; melittin [PMID 22027265]; melphalan [PMID 22363485]; mercury dichloride [PMID 16896058, 19635391]; mestranol [PMID 26865669]; methyl methanesulfonate [PMID 23649840].
JAK2 is affected by methylmercury compound [PMID 23920476]; microcystin-LR [PMID 36115647]; mitoxantrone [PMID 26537877, 28940058]; momelotinib [PMID 27470402]; nickel atom [PMID 14575637, 23195993, 24768652, 25583101]; oleic acid [PMID 30547786]; paroxetine [PMID 32020710]; perfluorooctane-1-sulfonic acid [PMID 27153767]; perfluorooctanoic acid [PMID 36326898]; platycodin D [PMID 25250884]; ponatinib [PMID 19878872]; potassium chromate [PMID 22079256]; potassium dichromate [PMID 37146930]; progesterone [PMID 20864642]; pterostilbene [PMID 23313376]; quercetin [PMID 21632981, 24275163, 27470402]; raloxifene hydrochloride [PMID 17272397, 26865669]; reactive oxygen species [PMID 20523355]; rotenone [PMID 15677497, 15748169, 19635391]; ruxolitinib [PMID 24883332, 26300391, 30012499]; silicon dioxide [PMID 25351596, 29894800]; sodium arsenite [PMID 15116095, 28444938, 32890875]; sphingosine 1-phosphate [PMID 32401414]; spiro compound [PMID 25320076]; sunitinib [PMID 31533062].
JAK2 is affected by tert-butyl hydroperoxide [PMID 29128606]; thienopyridine; thymoquinone [PMID 34605108, 34627931]; tofacitinib [PMID 21155605, 21548952, 21844139, 23968543, 26300391]; trichloroethene [PMID 34233590]; trichostatin A [PMID 14575637]; urethane [PMID 12400877, 28818685]; valproic acid [PMID 25716160, 29154799]; valsartan [PMID 15677497]; zidovudine [PMID 20370541]; zoledronic acid [PMID 24714768].